P4ha2: innate immunity interactions
Curated in InnateDB. Organism: Mus musculus.

Eed interacts with P4ha2 (physical association). coimmunoprecipitation, stem cell, embryo, PMID 24457600; affinity chromatography technology, PMID 24457600